Pathway figure: Different signaling pathways leading to the induction of virus stress-inducible genes (VSIGs) and interferon-stimulated genes (ISGs)
Paper: Adenovirus as a new agent for multiple myeloma therapies: Opportunities and restrictions. Svjetlana Raus, et al. Korean J Hematol. 2011 Dec;46(4):229-238. PMC3259514, F1
Automatic matches of the figure's words to Homo sapiens gene names (unchecked): JAK2, JAK1, TRAF6, IRAK1, IRAK4, TBK1, IRF9, STAT1, STAT2, TAB2, IRF3, TAB1, ATF2, IRF1

Caption: Different signaling pathways leading to the induction of virus stress-inducible genes (VSIGs) and interferon-stimulated genes (ISGs). Left: virus binding to TLR, stimulating the TLR/MyD88 pathway and leading to the activation and release of NF-κB into nucleus. Center: the dsRNA signaling pathway requires TLR3; there are at least 3 different mechanisms of inducing VSIGs. Right: the JAK/STAT pathway is activated by IFNα, -υ, -β, or -λ; the ISGF3 complex, consisting of STAT1, STAT2, and IRF9, is formed and translocates into nucleus, binding to the ISRE promoter sequence of different ISGs and components of the IFNγ pathway for the activation of GAS promoter sequences. IFNλ mediates the transcription of VSIGs and ISGs through initiation of ISREs or GASs. Abbreviations: TLR, Toll-like receptor; MyD88, myeloid differentiation primary response gene 88; NF-κB, nuclear factor kappa-light-chain-enhancer of activated B cells; IFN, interferon; ISGF, interferon stimulated gamma factor; IRF, interferon regulatory factor; ISRE, interferon stimulated response element; STAT, signal transducer and activator of transcription; GAS, interferon-activated site.
